Gluconeogenesis in Pyrococcus woesei

Class: Carbohydrate biosynthesis

Member: Triosephosphate isomerase, gene tpiA, UniProt P62003, EC 5.3.1.1
  D-glyceraldehyde 3-phosphate = dihydroxyacetone phosphate [RHEA:18585]
  Location: Cytoplasm
  Function: Involved in the gluconeogenesis. Catalyzes stereospecifically the conversion of dihydroxyacetone phosphate (DHAP) to D-glyceraldehyde-3-phosphate (G3P).
  Evidence for the pathway: by sequence model
